Organism: Thermus thermophilus (strain ATCC 27634 / DSM 579 / HB8)

Sub-pathway: (S)-lactate from pyruvate
Step 1 of 1: L-lactate dehydrogenase, gene ldh (TTHA1113), UniProt Q5SJA1, EC 1.1.1.27
  (S)-lactate + NAD(+) = pyruvate + NADH + H(+) [RHEA:23444] PMID:17936781
  Regulation: Allosterically activated by fructose 1,6-bisphosphate (FBP).
  Location: Cytoplasm
  Function: Catalyzes the conversion of lactate to pyruvate.
  Evidence for the pathway: by sequence model

Pathway: pyruvate fermentation to lactate (fermentation) in Thermus thermophilus (strain ATCC 27634 / DSM 579 / HB8).
